A KEGG reference pathway (all organisms)

Interactions and regulation:
ptsI activates ptsH by phosphorylation.
ptsH activates the complex of crr + ptsG, nagE, the complex of malX + crr, gamP, scrA, bglF, the complex of ascF + crr, the complex of treB + crr, the complex of murP + crr, the complex of lacE + lacF, the complex of celB + celA + celC, cmtB/mtlA, mngA, the complex of manZ + manY + manXa/manX, the complex of levG + levF + levE + levD, the complex of sorM + sorA + sorB + sorF, the complex of agaV + agaE + agaW + agaF, the complex of agaB + agaF + agaD + agaC, the complex of srlE + srlB + srlA, the complex of gatB + gatC + gatA, the complex of ulaA + ulaC + ulaB, the complex of dgaB + dgaA + dgaD + dgaC, the complex of gfrD + gfrC + gfrB + gfrA, ptsG and manP by phosphorylation.
The complex of crr + ptsG is linked to D-Glucose 6-phosphate (relation type not given).
The complex of manZ + manY + manXa/manX is linked to D-Mannose 6-phosphate (relation type not given).
ptsG is linked to D-Glucose 6-phosphate (relation type not given).
nagE is linked to N-Acetyl-D-glucosamine 6-phosphate (relation type not given).
The complex of malX + crr is linked to Maltose 6'-phosphate/D-Glucose 6-phosphate (relation type not given).
The complex of gfrD + gfrC + gfrB + gfrA is linked to Fructoselysine 6-phosphate/Glucoselysine-6-phosphate (relation type not given).
The complex of sorM + sorA + sorB + sorF is linked to Sorbose 1-phosphate (relation type not given).
The complex of levG + levF + levE + levD is linked to D-Fructose 1-phosphate (relation type not given).
bglF is linked to Arbutin 6-phosphate/Salicin 6-phosphate (relation type not given).
scrA is linked to Sucrose 6-phosphate (relation type not given).
gamP is linked to D-Glucosamine 6-phosphate (relation type not given).
The complex of ascF + crr is linked to Arbutin 6-phosphate/Salicin 6-phosphate/6-Phospho-beta-D-glucosyl-(1,4)-D-glucose (relation type not given).
The complex of agaB + agaF + agaD + agaC is linked to D-Galactosamine 6-phosphate (relation type not given).
The complex of agaV + agaE + agaW + agaF is linked to N-Acetyl-D-galactosamine 6-phosphate (relation type not given).
The complex of murP + crr is linked to N-Acetylmuramic acid 6-phosphate (relation type not given).
The complex of treB + crr is linked to alpha,alpha'-Trehalose 6-phosphate (relation type not given).
The complex of dgaB + dgaA + dgaD + dgaC is linked to D-Glucosaminate-6-phosphate (relation type not given).
The complex of gatB + gatC + gatA is linked to Galactitol 1-phosphate (relation type not given).
The complex of srlE + srlB + srlA is linked to Sorbitol 6-phosphate (relation type not given).
manP activates D-Mannose 6-phosphate by phosphorylation.
mngA is linked to 2-O-(6-Phospho-alpha-mannosyl)-D-glycerate (relation type not given).
cmtB/mtlA is linked to D-Mannitol 1-phosphate (relation type not given).
The complex of lacE + lacF is linked to Lactose 6'-phosphate (relation type not given).
The complex of gatB + gatC + gatA is linked to D-Galactose 6-phosphate (relation type not given).
The complex of ulaA + ulaC + ulaB is linked to L-Ascorbate 6-phosphate (relation type not given).
The complex of celB + celA + celC is linked to N,N'-Diacetylchitobiose 6'-phosphate/6-Phospho-beta-D-glucosyl-(1,4)-D-glucose (relation type not given).
ptsI activates fruB/ptsH by phosphorylation.
fruB/ptsH activates fruA/fruAb/fruB by phosphorylation.
D-Glucose is linked to the complex of crr + ptsG (relation type not given).
D-Mannose is linked to the complex of manZ + manY + manXa/manX (relation type not given).
fruK is linked to beta-D-Fructose 1,6-bisphosphate (relation type not given).
N-Acetyl-D-glucosamine is linked to nagE (relation type not given).
Maltose/D-Glucose is linked to the complex of malX + crr (relation type not given).
D-Glucose/D-Glucoside is linked to ptsG (relation type not given).
D-Fructose is linked to the complex of levG + levF + levE + levD (relation type not given).
Sorbose is linked to the complex of sorM + sorA + sorB + sorF (relation type not given).
Fructoselysine/Glucoselysine is linked to the complex of gfrD + gfrC + gfrB + gfrA (relation type not given).
ptsP activates ptsO by phosphorylation.
ptsO activates ptsN by phosphorylation.
D-Glucosamine is linked to gamP (relation type not given).
Sucrose is linked to scrA (relation type not given).
Arbutin/Salicin is linked to bglF (relation type not given).
Arbutin/Salicin/Cellobiose is linked to the complex of ascF + crr (relation type not given).
N-Acetyl-D-galactosamine is linked to the complex of agaV + agaE + agaW + agaF (relation type not given).
D-Galactosamine is linked to the complex of agaB + agaF + agaD + agaC (relation type not given).
Nitrogen is linked to ptsN (relation type not given).
alpha,alpha-Trehalose is linked to the complex of treB + crr (relation type not given).
N-Acetylmuramate is linked to the complex of murP + crr (relation type not given).
D-Sorbitol is linked to the complex of srlE + srlB + srlA (relation type not given).
Galactitol is linked to the complex of gatB + gatC + gatA (relation type not given).
2-Amino-2-deoxy-D-gluconate is linked to the complex of dgaB + dgaA + dgaD + dgaC (relation type not given).
Lactose is linked to the complex of lacE + lacF (relation type not given).
Mannitol is linked to cmtB/mtlA (relation type not given).
2-O-(alpha-D-Mannosyl)-D-glycerate is linked to mngA (relation type not given).
D-Mannose activates manP by phosphorylation.
Ascorbate is linked to the complex of ulaA + ulaC + ulaB (relation type not given).
D-Galactose is linked to the complex of gatB + gatC + gatA (relation type not given).
Cellobiose/Chitobiose is linked to the complex of celB + celA + celC (relation type not given).

Orthologs on the map:
1-phosphofructokinase (fruK, K00882) [EC 2.7.1.56]: E. coli fruK
N-acetylgalactosamine PTS system EIIA component (agaF, K02744) [EC 2.7.1.-]
N-acetylgalactosamine PTS system EIIB component (agaV, K02745) [EC 2.7.1.-]: E. coli agaV
N-acetylgalactosamine PTS system EIIC component (agaW, K02746)
N-acetylgalactosamine PTS system EIID component (agaE, K02747)
alpha-glucoside PTS system EIICB component (glvC, malP, K02750) [EC 2.7.1.208, 2.7.1.-]: E. coli glvB, glvC
beta-glucoside (arbutin/salicin/cellobiose) PTS system EIICB component (ascF, K02753) [EC 2.7.1.-]: E. coli ascF
beta-glucoside PTS system EIICBA component (bglF, bglP, K02757) [EC 2.7.1.-]: E. coli bglF
cellobiose PTS system EIIA component (celC, chbA, K02759) [EC 2.7.1.196, 2.7.1.205]: E. coli chbA
cellobiose PTS system EIIB component (celA, chbB, K02760) [EC 2.7.1.196, 2.7.1.205]: E. coli chbB
cellobiose PTS system EIIC component (celB, chbC, K02761): E. coli chbC
D-glucosamine PTS system EIICBA component (gamP, K02765) [EC 2.7.1.-]
fructose PTS system EIIA component (fruB, K02768) [EC 2.7.1.202]
fructose PTS system EIIB component (fruAb, K02769) [EC 2.7.1.202]
fructose PTS system EIIBC or EIIC component (fruA, K02770) [EC 2.7.1.202]: E. coli fruA
fructose PTS system EIID component (levG, K02771)
galactitol PTS system EIIA component (gatA, sgcA, K02773) [EC 2.7.1.200]: E. coli gatA, sgcA
galactitol PTS system EIIB component (gatB, sgcB, K02774) [EC 2.7.1.200]: E. coli gatB, sgcB
galactitol PTS system EIIC component (gatC, sgcC, K02775): E. coli sgcC
sugar PTS system EIIA component (crr, K02777) [EC 2.7.1.-]: E. coli crr
glucose PTS system EIICB or EIICBA component (ptsG, K02779) [EC 2.7.1.199]: E. coli ptsG
glucitol/sorbitol PTS system EIIA component (srlB, K02781) [EC 2.7.1.198]: E. coli srlB
glucitol/sorbitol PTS system EIIB component (srlE, K02782) [EC 2.7.1.198]: E. coli srlE
glucitol/sorbitol PTS system EIIC component (srlA, K02783): E. coli srlA
phosphocarrier protein HPr (ptsH, K02784): E. coli ptsH
lactose PTS system EIIA component (lacF, K02786) [EC 2.7.1.207]
lactose PTS system EIICB component (lacE, K02788) [EC 2.7.1.207]
maltose/glucose PTS system EIICB component (malX, K02791) [EC 2.7.1.199, 2.7.1.208]: E. coli malX
mannose PTS system EIIA component (manXa, K02793) [EC 2.7.1.191]
mannose PTS system EIIAB component (manX, K02794) [EC 2.7.1.191]: E. coli manX
mannose PTS system EIIC component (manY, K02795): E. coli manY
mannose PTS system EIID component (manZ, K02796): E. coli manZ
mannitol PTS system EIIA component (cmtB, K02798) [EC 2.7.1.197]: E. coli cmtB
mannitol PTS system EIICBA or EIICB component (mtlA, cmtA, K02800) [EC 2.7.1.197]: E. coli cmtA, mtlA
N-acetylglucosamine PTS system EIICBA or EIICB component (nagE, K02804) [EC 2.7.1.193]: E. coli nagE
nitrogen PTS system EIIA component (ptsN, K02806) [EC 2.7.1.-]: E. coli ptsN
sucrose PTS system EIIBCA or EIIBC component (scrA, sacP, K02810) [EC 2.7.1.211]
sorbose PTS system EIIA component (sorF, sorA, K02812) [EC 2.7.1.206]
sorbose PTS system EIIB component (sorB, K02813) [EC 2.7.1.206]
sorbose PTS system EIIC component (sorA, sorC, K02814)
sorbose PTS system EIID component (sorM, sorD, K02815)
trehalose PTS system EIIBC or EIIBCA component (treB, treP, K02819) [EC 2.7.1.201]: E. coli treB
ascorbate PTS system EIIA or EIIAB component (ulaC, sgaA, K02821) [EC 2.7.1.194]: E. coli ulaC
ascorbate PTS system EIIB component (ulaB, sgaB, K02822) [EC 2.7.1.194]: E. coli ulaB
ascorbate PTS system EIIC component (ulaA, sgaT, K03475): E. coli ulaA
phosphoenolpyruvate-protein phosphotransferase (PTS system enzyme I) (ptsI, K08483) [EC 2.7.3.9]: E. coli ptsI
phosphotransferase system, enzyme I, PtsP (ptsP, K08484) [EC 2.7.3.9]: E. coli ptsP
phosphocarrier protein NPr (ptsO, npr, K08485): E. coli npr
galactosamine PTS system EIIB component (agaB, K10984) [EC 2.7.1.-]: E. coli agaB
galactosamine PTS system EIIC component (agaC, K10985): E. coli agaC
galactosamine PTS system EIID component (agaD, K10986): E. coli agaD
multiphosphoryl transfer protein (fruB, fpr, K11183) [EC 2.7.1.202]: E. coli fruB
N-acetylmuramic acid PTS system EIICB component (murP, K11192) [EC 2.7.1.192]: E. coli murP
fructose PTS system EIIA component (levD, K11194) [EC 2.7.1.202]
fructose PTS system EIIB component (levE, K11195) [EC 2.7.1.202]
fructose PTS system EIIC component (levF, K11196)
2-O-A-mannosyl-D-glycerate PTS system EIIABC component (mngA, hrsA, K11200) [EC 2.7.1.195]: E. coli mngA
D-glucosaminate PTS system EIIA component (dgaA, K17464) [EC 2.7.1.203]
D-glucosaminate PTS system EIIB component (dgaB, K17465) [EC 2.7.1.203]
D-glucosaminate PTS system EIIC component (dgaC, K17466)
D-glucosaminate PTS system EIID component (dgaD, K17467)
fructoselysine/glucoselysine PTS system EIIA component (gfrA, K19506) [EC 2.7.1.-]
fructoselysine/glucoselysine PTS system EIIB component (gfrB, K19507) [EC 2.7.1.-]
fructoselysine/glucoselysine PTS system EIIC component (gfrC, K19508)
fructoselysine/glucoselysine PTS system EIID component (gfrD, K19509)
maltose PTS system EIICB or EIICBA component (malT, K20108) [EC 2.7.1.208]
galactose PTS system EIIA component (gatA, K20112) [EC 2.7.1.204]
galactose PTS system EIIB component (gatB, K20113) [EC 2.7.1.204]
galactose PTS system EIIC component (gatC, K20114)
glucose PTS system EIICBA or EIICB component (ptsG, glcA, K20118) [EC 2.7.1.199]
multiphosphoryl transfer protein (fruB, K23993) [EC 2.7.3.9, 2.7.1.202]
mannose PTS system EIIBCA component (manP, K25814) [EC 2.7.1.191]

Compounds:
Pyruvate (C00022)
D-Glucose (C00031)
Ascorbate (C00072)
Phosphoenolpyruvate (C00074)
Sucrose (C00089)
D-Glucose 6-phosphate (C00092)
D-Fructose (C00095)
D-Galactose (C00124)
N-Acetyl-D-glucosamine (C00140)
D-Mannose (C00159)
Cellobiose (C00185)
Maltose (C00208)
Lactose (C00243)
D-Mannose 6-phosphate (C00275)
D-Glucosamine (C00329)
D-Glucosamine 6-phosphate (C00352)
D-Fructose 1,6-bisphosphate (C00354)
N-Acetyl-D-glucosamine 6-phosphate (C00357)
Mannitol (C00392)
D-Mannitol 1-phosphate (C00644)
alpha,alpha'-Trehalose 6-phosphate (C00689)
Nitrogen (C00697)
D-Sorbitol (C00794)
alpha,alpha-Trehalose (C01083)
D-Fructose 1-phosphate (C01094)
Sorbitol 6-phosphate (C01096)
D-Galactose 6-phosphate (C01113)
N-Acetyl-D-galactosamine (C01132)
Salicin (C01451)
Sorbose (C01452)
Chitobiose (C01674)
Galactitol (C01697)
D-Glucoside (C01798)
D-Galactosamine (C02262)
N-Acetylmuramate (C02713)
Sorbose 1-phosphate (C02888)
Maltose 6'-phosphate (C02995)
2-Amino-2-deoxy-D-gluconate (C03752)
6-Phospho-beta-D-glucosyl-(1,4)-D-glucose (C04534)
Lactose 6'-phosphate (C05396)
Arbutin (C06186)
Arbutin 6-phosphate (C06187)
Salicin 6-phosphate (C06188)
Galactitol 1-phosphate (C06311)
N-Acetyl-D-galactosamine 6-phosphate (C06376)
D-Galactosamine 6-phosphate (C06377)
2-O-(alpha-D-Mannosyl)-D-glycerate (C11544)
L-Ascorbate 6-phosphate (C16186)
Fructoselysine (C16488)
Fructoselysine 6-phosphate (C16489)
Sucrose 6-phosphate (C16688)
N-Acetylmuramic acid 6-phosphate (C16698)
2-O-(6-Phospho-alpha-mannosyl)-D-glycerate (C16699)
D-Glucosaminate-6-phosphate (C20589)
Glucoselysine (C20978)
Glucoselysine-6-phosphate (C20979)
N,N'-Diacetylchitobiose 6'-phosphate (C21152)

This pathway is Phosphotransferase system (PTS).
KEGG reference pathway map02060
Class: Environmental Information Processing > Membrane transport

The phosphoenolpyruvate (PEP)-dependent phosphotransferase system (PTS) is a major mechanism used by bacteria for uptake of carbohydrates, particularly hexoses, hexitols, and disaccharides, where the source of energy is from PEP. The PTS consists of two general components, enzyme I (EI) and histidine phosphocarrier protein (HPr), and of membrane-bound sugar specific permeases (enzymes II). Each enzyme II (EII) complex consists of one or two hydrophobic integral membrane domains (domains C and D) and two hydrophilic domains (domains A and B). EII complexes may exist as distinct proteins or as a single multidomain protein. The PTS catalyzes the uptake of carbohydrates and their conversion into their respective phosphoesters during transport. There are four successive phosphoryl transfers in the PTS. Initial autophosphorylation of EI, using PEP as a substrate, is followed by transfer of the phosphoryl group from EI to HPr. EIIA catalyzes the self-phosphoryl transfer from HPr after which the phosphoryl group is transferred to histidine or cysteine residues of EIIB. The sugar is transported through the membrane-bound EIIC and is phosphorylated by the appropriate sugar-specific EIIB.

Related pathways:
Fructose and mannose metabolism (map00051)

Cross-references:
GO: 0009401
TC: 4.A

References:
Darbon E et al. Phosphotransfer functions mutated Bacillus subtilis HPr-like protein Crh carrying a histidine in the active site. J Mol Microbiol Biotechnol 3:439-44 (2001)
Dahl U et al. Identification of a phosphotransferase system of Escherichia coli required for growth on N-acetylmuramic acid. J Bacteriol 186:2385-92 (2004) doi:10.1128/JB.186.8.2385-2392.2004
Martin-Verstraete I et al. Levanase operon of Bacillus subtilis includes a fructose-specific phosphotransferase system regulating the expression of the operon. J Mol Biol 214:657-71 (1990) PMID:2117666
Kristich CJ et al. The conserved cytoplasmic module of the transmembrane chemoreceptor McpC mediates carbohydrate chemotaxis in Bacillus subtilis. Mol Microbiol 47:1353-66 (2003) doi:10.1046/j.1365-2958.2003.03375.x
Sampaio MM et al. Phosphotransferase-mediated transport of the osmolyte 2-O-alpha-mannosyl-D-glycerate in Escherichia coli occurs by the product of the mngA (hrsA) gene and is regulated by the mngR (farR) gene product acting as repressor. J Biol Chem 279:5537-48 (2004) doi:10.1074/jbc.M310980200
Keseler IM et al. EcoCyc: a comprehensive database resource for Escherichia coli. Nucleic Acids Res 33:D334-7 (2005) doi:10.1093/nar/gki108
Mukherjee A et al. Altered utilization of N-acetyl-D-galactosamine by Escherichia coli O157:H7 from the 2006 spinach outbreak. J Bacteriol 190:1710-7 (2008) doi:10.1128/JB.01737-07
Brinkkotter A et al. Pathways for the utilization of N-acetyl-galactosamine and galactosamine in Escherichia coli. Mol Microbiol 37:125-35 (2000) doi:10.1046/j.1365-2958.2000.01969.x
Tchieu JH et al. The complete phosphotranferase system in Escherichia coli. J Mol Microbiol Biotechnol 3:329-46 (2001)
Kotrba P et al. Bacterial phosphotransferase system (PTS) in carbohydrate uptake and control of carbon metabolism. J Biosci Bioeng 92:502-17 (2001) doi:10.1016/S1389-1723(01)80308-X
PubMed ids linked to this entry: 10931310, 11361063, 11361076, 12603740, 14645248, 15060041, 15608210, 16233138, 18156259, 2117666
